EC 2.4.99.17: S-adenosylmethionine:tRNA ribosyltransferase-isomerase (BRENDA)
Reaction: S-adenosyl-L-methionine + 7-aminomethyl-7-carbaguanosine34 in tRNA = L-methionine + adenine + epoxyqueuosine34 in tRNA
Class: Transferases > Glycosyltransferases > Transferring other glycosyl groups
Synonyms: QueA, QueA enzyme, queuosine biosynthesis protein, queuosine biosynthesis protein QueA, S-adenosylmethionine:tRNA ribosyltransferase-isomerase, TM0574
MetaCyc pathways: queuosine biosynthesis I (de novo); queuosine biosynthesis III (queuosine salvage)

Grimm, C.; Ficner, R.; Sgraja, T.; Haebel, P.; Klebe, G.; Reuter, K. Crystal structure of Bacillus subtilis S-adenosylmethionine:tRNA ribosyltransferase-isomerase (2006), Biochem. Biophys. Res. Commun., 351, 695-701.
Organisms: Bacillus subtilis
Protein: queA (O32054)
Substrates and products: S-adenosyl-L-methionine + 7-aminomethyl-7-carbaguanosine34 in tRNA -> L-methionine + adenine + epoxyqueuosine34 in tRNA
Inhibitors (-): Mg2+ (millimolar inhibitor); Mn2+ (millimolar inhibitor)
Function: metabolism (the enzyme is involved in the biosynthesis of the hypermodified tRNA nucleoside queuosine)
pH optimum: 8.7
Crystal structure: sitting drop vapor diffusion method, using 100 mM Tris/HCl (pH 8.0), 200 mM (NH4)2SO4, 3 mM dithiothreitol, and 25-29% (w/v) PEG 4000
Names used: QueA; S-adenosylmethionine:tRNA ribosyltransferase-isomerase

Slany, R.K.; Boesl, M.; Crain, P.F.; Kersten, H. A new function of S-adenosylmethionine: the ribosyl moiety of AdoMet is the precursor of the cyclopentenediol moiety of the tRNA wobble base queuine (1993), Biochemistry, 32, 7811-7817.
Organisms: Escherichia coli
Substrates and products: S-adenosyl-L-methionine + 7-aminomethyl-7-carbaguanosine34 in tRNA -> L-methionine + adenine + epoxyqueuosine34 in tRNA
Subunits: monomer (1 * 39000, native enzyme, estimated from amino acid sequence); monomer (1 * 65000, His-tagged enzyme, SDS-PAGE)
Molecular weight: 39000 Da (1 * 39000, native enzyme, estimated from amino acid sequence); 40000 Da (native enzyme, gel filtration); 65000 Da (1 * 65000, His-tagged enzyme, SDS-PAGE)
Cloning: the enzyme is overexpressed as a fusion protein with the glutathione S-transferase from Schistosoma japonicum in Escherichia coli strain DH5alpha
Purification: DEAE-cellulose column chromatography, glutathione-Sepharose column chromatography, and MonoQ anion-exchange column chromatography
Names used: QueA; S-adenosylmethionine:tRNA ribosyltransferase-isomerase

Van Lanen, S.G.; Iwata-Reuyl, D. Kinetic mechanism of the tRNA-modifying enzyme S-adenosylmethionine:tRNA ribosyltransferase-isomerase (QueA) (2003), Biochemistry, 42, 5312-5320.
Organisms: Escherichia coli
Substrates and products: S-adenosyl-L-methionine + 7-(aminomethyl)-7-deazaguanine-tRNATyr -> L-methionine + adenine + epoxyqueuosine-tRNATyr
Inhibitors (-): adenine (noncompetitive inhibition against S-adenosyl-L-methionine and 7-(aminomethyl)-7-deazaguanine-tRNATyr); epoxyqueuosine-tRNATyr (competitive inhibition against 7-(aminomethyl)-7-deazaguanine-tRNATyr and noncompetitive inhibition against S-adenosyl-L-methionine); L-methionine (uncompetitive inhibition versus 7-(aminomethyl)-7-deazaguanine-tRNATyr and noncompetitive inhibition against S-adenosyl-L-methionine); S-adenosylhomocysteine (competitive inhibition against S-adenosyl-L-methionine and noncompetitive inhibition against 7-(aminomethyl)-7-deazaguanine-tRNATyr); sinefungin (competitive inhibition against S-adenosyl-L-methionine and noncompetitive inhibition against 7-(aminomethyl)-7-deazaguanine-tRNATyr)
Ki: 0.0008 mM for S-adenosylhomocysteine (competitive inhibition against 7-(aminomethyl)-7-deazaguanine-tRNATyr, in 100 mM glycylglycine (pH 8.7), 100 mM KCl, 0.5 mM dithiothreitol, 100 mM EDTA, at 37°C); 0.0046 mM for sinefungin (competitive inhibition against S-adenosyl-L-methionine, in 100 mM glycylglycine (pH 8.7), 100 mM KCl, 0.5 mM dithiothreitol, 100 mM EDTA, at 37°C); 0.0055 mM for sinefungin (competitive inhibition against 7-(aminomethyl)-7-deazaguanine-tRNATyr, in 100 mM glycylglycine (pH 8.7), 100 mM KCl, 0.5 mM dithiothreitol, 100 mM EDTA, at 37°C); 0.133 mM for S-adenosylhomocysteine (competitive inhibition against S-adenosyl-L-methionine, in 100 mM glycylglycine (pH 8.7), 100 mM KCl, 0.5 mM dithiothreitol, 100 mM EDTA, at 37°C)
KM: 0.0019 mM for 7-(aminomethyl)-7-deazaguanine-tRNATyr (in 100 mM glycylglycine (pH 8.7), 100 mM KCl, 0.5 mM dithiothreitol, 100 mM EDTA, at 37°C); 0.098 mM for S-adenosyl-L-methionine (in 100 mM glycylglycine (pH 8.7), 100 mM KCl, 0.5 mM dithiothreitol, 100 mM EDTA, at 37°C)
Names used: QueA; S-adenosylmethionine:tRNA ribosyltransferase-isomerase

Slany, R.K.; Boesl, M.; Kersten, H. Transfer and isomerization of the ribose moiety of AdoMet during the biosynthesis of queuosine tRNAs, a new unique reaction catalyzed by the QueA protein from Escherichia coli (1994), Biochimie, 76, 389-393.
Organisms: Escherichia coli
Substrates and products: S-adenosyl-L-methionine + 7-aminomethyl-7-carbaguanosine in tRNA -> L-methionine + adenine + epoxyqueuosine in tRNA
Cofactors: S-adenosyl-L-methionine
Purification: DEAE cellulose column chromatography
Names used: QueA

Mueller, S.O.; Slany, R.K. Structural analysis of the interaction of the tRNA modifying enzymes Tgt and QueA with a substrate tRNA (1995), FEBS Lett., 361, 259-264.
Organisms: Escherichia coli
Substrates and products: S-adenosyl-L-methionine + 7-aminomethyl-7-carbaguanosine in tRNA(Asp) => L-methionine + adenine + epoxyqueuosine in tRNA(Asp)
Names used: QueA; S-adenosylmethionine:tRNA ribosyltransferase-isomerase

Van Lanen, S.G.; Kinzie, S.D.; Matthieu, S.; Link, T.; Culp, J.; Iwata-Reuyl, D. tRNA modification by S-adenosylmethionine:tRNA ribosyltransferase-isomerase. Assay development and characterization of the recombinant enzyme (2003), J. Biol. Chem., 278, 10491-10499.
Organisms: Escherichia coli
Natural substrates and products: S-adenosyl-L-methionine + 7-aminomethyl-7-deazaguanine in tRNA(Tyr) => L-methionine + adenine + epoxyqueuosine in tRNA(Tyr)
Substrates and products: S-adenosyl-L-methionine + 7-aminomethyl-7-deazaguanine in minihelix RNA => L-methionine + adenine + epoxyqueuosine in minihelix RNA (efficient substrate)
Activators (+): Carbonate (100% activity in the presence of 25 mM carbonate); DNA (activity is highest in the presence of 0.2 mg/ml DNA); EDTA (100% activity in the presence of 100 mM EDTA); Sodium acetate (100% activity in the presence of 750 mM sodium acetate)
Inhibitors (-): CaCl2 (43% residual activity at 10 mM); KCl (28% residual activity at 100 mM); Mg2+ (Mg2+ in millimolar concentrations inhibits enzyme activity but has little or no effect in the submillimolar range); Mn2+ (Mn2+ in millimolar concentrations inhibits enzyme activity but has little or no effect in the submillimolar range); Na2PO4 (80% residual activity at 25 mM); Na2SO4 (33% residual activity at 25 mM); NaCl (25% residual activity at 100 mM); NaSCN (60% residual activity at 0.01 mM); potassium fluoride (78% residual activity at 500 mM); Tris-HCl (11% residual activity at 100 mM)
KM: 0.0015 mM for 7-aminomethyl-7-deazaguanine in tRNA(Tyr) (in 100 mM glycylglycine (pH 8.7), 100 mM EDTA, 100 mM KCl, 0.5 mM dithiothreitol, at 37°C); 0.0377 mM for 7-aminomethyl-7-deazaguanine in minihelix RNA (in 100 mM glycylglycine (pH 8.7), 100 mM EDTA, 100 mM KCl, 0.5 mM dithiothreitol, at 37°C); 0.1014 mM for S-adenosyl-L-methionine (in 100 mM glycylglycine (pH 8.7), 100 mM EDTA, 100 mM KCl, 0.5 mM dithiothreitol, at 37°C)
kcat: 0.042 s-1 for S-adenosyl-L-methionine (in 100 mM glycylglycine (pH 8.7), 100 mM EDTA, 100 mM KCl, 0.5 mM dithiothreitol, at 37°C); 0.042 s-1 for 7-aminomethyl-7-deazaguanine in tRNA(Tyr) (in 100 mM glycylglycine (pH 8.7), 100 mM EDTA, 100 mM KCl, 0.5 mM dithiothreitol, at 37°C); 0.245 s-1 for 7-aminomethyl-7-deazaguanine in minihelix RNA (in 100 mM glycylglycine (pH 8.7), 100 mM EDTA, 100 mM KCl, 0.5 mM dithiothreitol, at 37°C)
kcat/KM: 6.67 mM-1 s-1 for 7-aminomethyl-7-deazaguanine in minihelix RNA (in 100 mM glycylglycine (pH 8.7), 100 mM EDTA, 100 mM KCl, 0.5 mM dithiothreitol, at 37°C); 28.3 mM-1 s-1 for 7-aminomethyl-7-deazaguanine in tRNA(Tyr) (in 100 mM glycylglycine (pH 8.7), 100 mM EDTA, 100 mM KCl, 0.5 mM dithiothreitol, at 37°C)
Function: metabolism (the enzyme catalyzes the penultimate step in the de novo biosynthesis of queuosine)
pH optimum: 8.7 (optimal activity at pH 8.7 in buffers containing various oxyanions, including acetate, carbonate, EDTA, and phosphate)
Stability: replacing Tris buffer with glycyclglycine increases activity 2fold
Cloning: expressed in Escherichia coli DH5apha cells
Purification: glutathione-Sepharose column chromatography and POROS HQ column chromatography
Names used: QueA; S-adenosylmethionine:tRNA ribosyltransferase-isomerase

Kinzie, S.D.; Thern, B.; Iwata-Reuyl, D. Mechanistic studies of the tRNA-modifying enzyme QueA: a chemical imperative for the use of AdoMet as a ribosyl donor (2000), Org. Lett., 2, 1307-1310.
Organisms: Escherichia coli
Substrates and products: S-adenosyl-L-methionine + 7-aminomethyl-7-deazaguanosine in tRNA => L-methionine + adenine + epoxyqueuosine in tRNA
Cofactors: S-adenosyl-L-methionine
Names used: QueA; S-adenosylmethionine:tRNA ribosyltransferase-isomerase

Mathews, I.; Schwarzenbacher, R.; McMullan, D.; Abdubek, P.; Ambing, E.; Axelrod, H.; Biorac, T.; Canaves, J.; Chiu, H.; Deacon, A.; DiDonato, M.; Elsliger, M.; Godzik, A.; Grittini, C.; Grzechnik, S.; Hale, J.; Hampton, E.; Han, G.; Haugen, J.; Hornsby, Crystal structure of S-adenosylmethionine:tRNA ribosyltransferase-isomerase (QueA) from Thermotoga maritima at 2.0 A resolution reveals a new fold (2005), Proteins, 59, 869-874.
Organisms: Thermotoga maritima
Protein: queA (Q9WZ44)
Substrates and products: S-adenosyl-L-methionine + 7-aminomethyl-7-deazaguanine34 in tRNA -> L-methionine + adenine + epoxyqueuosine34 in tRNA (the enzyme catalyzes the formation of the 2,3-epoxy-4,5-dihydroxycyclopentane ring of the queuosine precursor epoxyqueuosine)
Subunits: x * 38529, calculated from amino acid sequence
Molecular weight: 38529 Da (x * 38529, calculated from amino acid sequence)
pI: 8.6 (calculated from amino acid sequence)
Crystal structure: nanodroplet vapor diffusion method, using 12% (w/v) polyethylene glycol 4000, 0.1 M citric acid at pH 5.0
Cloning: expressed in Escherichia coli strain DL41
Purification: nickel-resin column chromatography, RESOURCE Q column chromatography, and Superdex 200 gel filtration
Names used: QueA; queuosine biosynthesis protein; S-adenosylmethionine:tRNA ribosyltransferase-isomerase; TM0574